Pathway: glycerol degradation via glycerol kinase pathway
Organism: Haloarcula marismortui (strain ATCC 43049 / DSM 3752 / JCM 8966 / VKM B-1809) (Halobacterium marismortui)

Class: Polyol metabolism

Sub-pathway: sn-glycerol 3-phosphate from glycerol
Step 1 of 1: Glycerol kinase, gene glpK (rrnAC0550), UniProt Q5V4I4, EC 2.7.1.30
  glycerol + ATP = sn-glycerol 3-phosphate + ADP + H(+) [RHEA:21644]
  Evidence for the pathway: by sequence model
